Relations of Homo sapiens ALDOAP2 in Comparative Toxicogenomics Database, through Pathway Commons

ALDOAP2 is affected by butanal [PMID 26079696]; pentanal [PMID 26079696].